Pathway figure: Proposed models for the involvement of MAPK modules in the ethylene signaling (A) or the ethylene biosynthetic pathway (B)
Paper: Mitogen-Activated Protein Kinase Cascades and Ethylene: Signaling, Biosynthesis, or Both?. Achim Hahn, et al. Plant Physiol. 2009 Mar;149(3):1207-1210. PMC2649397, Figure 1
Text mining of the figure suggests these Homo sapiens genes: ACACA, ACACB, MECR

Caption: Proposed models for the involvement of MAPK modules in the ethylene signaling (A) or the ethylene biosynthetic pathway (B). A, Ethylene is perceived by endoplasmic reticulum (ER)-localized ethylene receptors. In the absence of ethylene, ETR1 and ERS1 interact with and activate the Raf-like MAPKKK CTR1. CTR1 represses ethylene signaling by inhibiting the activity of the potential membrane (M)-bound Nramp ion metal transporter-like protein EIN2 and inactivating the MKK9-MPK3/6 module. Additionally, CTR1-dependent signaling, possibly through another MAPK cascade, leads to the phosphorylation of the EIN3 transcription factor on T592 and, thus, to the degradation of EIN3 via the 26S proteasome. After the binding of ethylene, the signaling through the receptor/CTR1 module is inactivated and downstream signaling events are initiated. After translocation of MKK9 from the cytosol (C) to the nucleus (N), the MKK9-MPK3/6 module phosphorylates EIN3 on T174, causing the stabilization of the protein and protecting it from 26S proteasome-mediated degradation. Moreover, EIN2 positively regulates the ethylene-dependent transcriptional responses mediated by EIN3 through an unknown mechanism. B, Diverse abiotic and biotic stresses induce the activation of MAPK modules involving MKK4/5/9 and MPK3/6. The activated MPK3 and MPK6 are capable of phosphorylating two isoforms of the ACC synthase, namely ACS2 and ACS6, at their C terminus. By this phosphorylation, ACS2/6 become stabilized and preserved from degradation via the 26S proteasome. As ACC synthases convert S-adenosyl-l-Met (SAM) to ACC, a precursor of ethylene, the stabilization of the two ACS2/6 isoforms leads to an enhanced ethylene production and activation of the ethylene signaling pathway.
